8-(N,N-diethylamino)octyl-3,4,5-trimethoxybenzoate
organism not stated, Comparative Toxicogenomics Database, MeSH C006014

Interactions in context:
- 8-(N,N-diethylamino)octyl-3,4,5-trimethoxybenzoate inhibits the reaction [calcium phosphate results in increased expression of EGR2 mRNA] (PMID 12784042)
